Host-linked soil viral ecology along a permafrost thaw gradient
Host-linked soil viral ecology along a permafrost thaw gradient. Joanne B. Emerson, et al. Nat Microbiol. 2018;3(8):870-880. PMC6786970, F4

Schematic overview of the carbon cycle, with light orange labels highlighting the potential viral contributions. Plant polymers that have the potential to be degraded by viral glycoside hydrolases are along the top, with examples of each below. Individual sugars are colour coded (see monomers beneath the black and orange arrows). The predicted enzymatic functions from computational protein models are listed in red, and example polymer cleavage points are indicated by the red arrows. Smaller molecules (monosaccharides and small oligosaccharides) cleaved from the polymers are shown at the ends of the black arrows, indicating the potential enzymatic conversion encoded by the viral glycoside hydrolase (the orange arrow indicates cleavage that was functionally confirmed by enzymatic assay), with the PHYRE2-modelled structure of each viral glycoside hydrolase in red. The asterisks indicate that multiple viral genes were recovered with the indicated predicted function. In those cases, the viral protein structure containing the most catalytic residues is shown (see Supplementary Table for details). The grey line indicates a cleavage pathway of small oligosaccharides to monomers (non-viral). β-Gal, β-galactosidase; endogluc, endoglucanase; RG-I, rhamnogalacturonan I; black monomer, rhamnose; dark grey monomer, galacturonic acid.
